Relations of Homo sapiens FBXO31 in PhosphoSitePlus, through Pathway Commons

FBXO31 has its phosphorylation controlled by AKT1 [PMID 20393185, 29343641]; ATM [PMID 19412162, 29343641].